Organism: Homo sapiens
Source: OmniPath curated transcription factor targets

Targets, with the resources that list them (2):
- CCND1 (cyclin D1): CollecTRI, DoRothEA, TRRUST; PMID 22467868
- CDC25A (cell division cycle 25A): CollecTRI, DoRothEA, TRRUST; PMID 22467868

Transcription factor: LIN28A (lin-28 RNA binding posttranscriptional regulator A)
